Cystathionine Beta-synthase (CBS) deficiency suppresses erythropoiesis by disrupting expression of heme biosynthetic enzymes and transporter
Cystathionine β-synthase (CBS) deficiency suppresses erythropoiesis by disrupting expression of heme biosynthetic enzymes and transporter. Peng Zhao, et al. Cell Death Dis. 2019 Oct;10(10):708. PMC6760157, F6

CBS deficiency suppressed erythropoiesis mainly by disrupting expression of heme biosynthetic enzymes and transporter. CBS deficiency could induce a significant reduction in the expression of ALAS2 and FECH, two key enzymes involved in the heme biosynthetic pathway, and FLVCR, an exporter of heme from the cytosol and mitochondria, inhibiting heme biosynthesis and transport of heme from the cytosol and mitochondria in the bone marrow. Also, CBS deficiency could down-regulate HIF-2α and up-regulate IL-6 expression, and then inhibit EPO expression, and the reduced expression in EPO could increase apoptosis of CFU-Es and reduce the number of erythroblasts, which may also contribute to the suppressed erythropoiesis in CBS deficiency mice. In addition to the reduced iron utilization, the increased iron contents in the erythroblasts and bone marrow may be partly associated the reduced Fpn1 expression and then iron release from the bone marrow cells in CBS−/− mice. The up-regulation of hepcidin in CBS−/− mice may be due to the increased expression of IL-6 (IL-6/STAT3 pathway) and reduced contents of HIF2a/EFRE (HIF2a/EPO/EPOR/EFRE pathway). (ALAS2 delta-aminolevulinate synthase, CBS Cystathionine β-synthase, EPO Erythropoietin, EPOR EPO receptor, FECH Ferrochelatase, FLVCR Feline leukemia virus subgroup C cellular receptor, Fpn1 Ferroportin 1, HIF-2α Hypoxia inducible factor-2 subunit α, IL-6 Interleukin-6, IRPs Iron regulatory proteins, p-JAK2 Phospho-Janus Kinase 2, STAT3 Signal transducer and activator of transcription 3, TfR1 Transferrin receptor 1)

Text mining of the figure suggests these Homo sapiens genes: CBS, ALAS2, FECH, EPO, EPOR, JAK2
